Protein glycosylation: steps and enzymes across species

Class: [Isoform Short]: Protein modification. Curated in 1 organisms.

Members:
- Alpha-(1,3)-fucosyltransferase 4 (EC 2.4.1.152), 1 protein: a beta-D-galactosyl-(1->4)-N-acetyl-beta-D-glucosaminyl derivative + GDP-beta-L-fucose = a beta-D-galactosyl-(1->4)-[alpha-L-fucosyl-(1->3)]-N-acetyl-beta-D-glucosaminyl derivative + GDP + H(+); an N-acetyl-alpha-neuraminyl-(2->3)-beta-D-galactosyl-(1->4)-N-acetyl-beta-D-glucosaminyl derivative + GDP-beta-L-fucose = an alpha-Neu5Ac-(2->3)-beta-D-Gal-(1->4)-[alpha-L-Fuc-(1->3)]-beta-D-GlcNAc derivative + GDP + H(+); an alpha-Neu5Ac-(2->3)-beta-D-Gal-(1->4)-beta-D-GlcNAc-(1->3)-beta-D-Gal-(1->4)-beta-D-GlcNAc derivative + GDP-beta-L-fucose = an alpha-Neu5Ac-(2->3)-beta-D-Gal-(1->4)-beta-D-GlcNAc-(1->3)-beta-D-Gal-(1->4)-[alpha-L-Fuc-(1->3)]-beta-D-GlcNAc derivative + GDP + H(+); an alpha-Neu5Ac-(2->3)-beta-D-Gal-(1->4)-beta-D-GlcNAc6S derivative + GDP-beta-L-fucose = an alpha-Neu5Ac-(2->3)-beta-D-Gal-(1->4)-[alpha-L-Fuc-(1->3)]-beta-D-GlcNAc6S derivative + GDP + H(+)
